MNXR94988: 4-[(1R)-2-Amino-1-hydroxyethyl]-1,2-benzenediol:oxygen oxidoreductase(deaminating)(flavin-containing)

Reaction: (R)-3,4-dihydroxymandelaldehyde (MNXM1633) + NH4(+) (MNXM729302) + H2O2 (MNXM732620) = (R)-noradrenaline (MNXM31869) + O2 (MNXM735438) + H2O (WATER)
Mass and charge balanced.
EC numbers: 1.4.3.4 (monoamine oxidase)

The same reaction in each source database:
- BiGG 41R2A1H12BOOX (4-[(1R)-2-Amino-1-hydroxyethyl]-1,2-benzenediol:oxygen oxidoreductase(deaminating)(flavin-containing)): Hydrogen peroxide + Ammonium + 3,4-Dihydroxymandelaldehyde = H2O H2O + O2 O2 + Norepinephrine
- KEGG R02532 (4-[(1R)-2-amino-1-hydroxyethyl]-1,2-benzenediol:oxygen oxidoreductase(deaminating)(flavin-containing)): L-Noradrenaline + H2O + Oxygen <=> 3,4-Dihydroxymandelaldehyde + Ammonia + Hydrogen peroxide
- MetaCyc RXN-10907: (R)-noradrenaline + H2O + dioxygen => 3,4-dihydroxyphenylglycolaldehyde + ammonium + hydrogen peroxide
- Rhea 69076: (R)-noradrenaline + O2 + H2O = (R)-3,4-dihydroxymandelaldehyde + H2O2 + NH4(+)
- ModelSEED rxn01836 (4-[(1R)-2-Amino-1-hydroxyethyl]-1,2-benzenediol:oxygen oxidoreductase(deaminating)(flavin-containing); 4-[(1R)-2-Amino-1-hydroxyethyl]-1,2-benzenediol:oxygen; R02532; noradrenaline oxidase; oxidoreductase(deaminating)(flavin-containing)): H2O + O2 + Arterenol = NH3 + H2O2 + 3,4-Dihydroxymandelaldehyde
- ModelSEED rxn21211 (noradrenaline oxidase; 4-[(1R)-2-Amino-1-hydroxyethyl]-1,2-benzenediol:oxygen; 4-[(1R)-2-Amino-1-hydroxyethyl]-1,2-benzenediol:oxygen oxidoreductase(deaminating)(flavin-containing); RXN-10907.m; oxidoreductase(deaminating)(flavin-containing)): H2O + O2 + Arterenol = NH3 + H2O2 + 3,4-Dihydroxymandelaldehyde
- ModelSEED rxn41471: H2O + O2 + Arterenol = H2O2 + 3,4-Dihydroxymandelaldehyde + NH4+
- VMH 41R2A1H12BOOX: Water + O2 + Norepinephrine => Hydrogen peroxide + Ammonium + 3,4-Dihydroxymandelaldehyde
